A biosynthetic gene cluster
Organism: Kutzneria albida DSM 43870 (NCBI taxon 1449976)
Biosynthetic class: PKS, Type II highly reducing
Locus: CP007155.1. Evidence linking the locus to the compound: Heterologous expression [doi:10.3762/bjoc.20.1]
Annotation: completeness partial, quality high, entry retired (Missing compound name).

References: doi:10.3762/bjoc.20.1

This cluster makes  (MIBiG BGC0002885).

